Proteins and complexes that are involved in protein transport into the endoplasmic reticulum

Organism: Plasmodium falciparum 3D7
Source: Malaria Parasite Metabolic Pathways (MPMP)

Proteins in the map:
- PF3D7_1136400: signal recognition particle subunit SRP72, putative
- PF3D7_0621900: signal recognition particle subunit SRP68, putative
- PF3D7_1450100: signal recognition particle subunit SRP54
- PF3D7_1216300
- PF3D7_1203200: signal recognition particle subunit SRP14
- PF3D7_0729000: signal recognition particle subunit SRP9
- PF3D7_1366600: signal recognition particle receptor alpha subunit
- PF3D7_1246800: signal recognition particle receptor subunit beta, putative
- PF3D7_0527500
- PF3D7_1005600: DnaJ protein, putative
- PF3D7_0409400: chaperone protein dnaj; heat shock protein 40
- PF3D7_1346100: protein transport protein SEC61 subunit alpha
- PF3D7_0821800: protein transport protein SEC61 subunit beta
- PF3D7_0210000: secretory complex protein 61 gamma subunit
- PF3D7_0616500
- PF3D7_1028700: merozoite TRAP-like protein
- PF3D7_1335900: sporozoite surface protein 2 thrombospondin-related anonymous protein
- PF3D7_1442600: sporozoite-specific transmembrane protein S6 TRAP-like protein
- PF3D7_0315200
- PF3D7_1438100: secretory complex protein 62
- PF3D7_1318800: translocation protein SEC63
- PF3D7_0917900: PfHsp70-2
- PF3D7_0508500
- PF3D7_0629200: DnaJ protein, putative
- PF3D7_0219400: ribosome associated membrane protein RAMP4, putative
- PF3D7_0303400: palmitoyltransferase
- PF3D7_0320700: signal peptidase complex subunit SPC2, putative
- PF3D7_0904400: signal peptidase complex subunit 3, putative
- PF3D7_1433600: signal peptidase complex subunit spc1, putative
- PF3D7_1116600: dolichyl-diphosphooligosaccharide--protein glycosyltransferase subunit STT3, putative
- PF3D7_1128700: GPI-anchor transamidase

Category: Physiology > Intracellular traffic
